arsenite-transporting ATPase (EC 7.3.2.7): catalytic mechanism

The ArsAB pump is able to catalyse the active transport of toxic heavy metal ions out of the cell. Since heavy metal ions such as arsenic are able to bind irreversibly to many enzymes and permanently deactivate them, it is essential for the survival of the organism that such pumps work correctly; inhibition of these pumps in bacteria may therefore be an antibiotic target. The enzyme uses changes in the tertiary structure that occur when ATP is hydrolysed in order to power the transport of the heavy metal ions against the concentration gradient across the cell membrane, and is activated by the binding of metalloids such as antimony (Sb III) to allosteric sites. The transporter is part of a wider family of ATP utilising proteins, all of which display the Rossman fold, including such well known examples as the ABC transporters.
Reference protein: Arsenical pump-driving ATPase, arsA (P08690) of Escherichia coli
Reaction: water (CHEBI:15377) + arsenite(1-) (CHEBI:29242) + ATP(4-) (CHEBI:30616) => ADP(3-) (CHEBI:456216) + hydron (CHEBI:15378) + arsenite(1-) (CHEBI:29242) + hydrogenphosphate (CHEBI:43474)

Catalytic residues:
- Gly18 (Gly18 in PDB 1f48 chain A, CATH 3.40.50.300), main-N: electrostatic stabiliser
- Thr22 (Thr22 in PDB 1f48 chain A, CATH 3.40.50.300): 
- Asp45 (Asp45 in PDB 1f48 chain A, CATH 3.40.50.300): 
- Ser23 (Ser23 in PDB 1f48 chain A, CATH 3.40.50.300): 
- Lys21 (Lys21 in PDB 1f48 chain A, CATH 3.40.50.300), main-N: 
- Gly20 (Gly20 in PDB 1f48 chain A, CATH 3.40.50.300), main-N: 
- Thr502 (Thr502 in PDB 1f48 chain A, CATH 3.40.50.300): 
- Lys21 (Lys21 in PDB 1f48 chain A, CATH 3.40.50.300): electrostatic stabiliser

Mechanism proposal 1 (rating 3 of 3): The catalytic activity of the ATP hydrolysing subunit of the protein is provided by the residues Lys 21 and Gly 18, along with Mg2+, all of which act together to stabilise the pentavalent phosphate transition state that forms when a water molecule acts as a nucleophile to attack the gamma phosphate of ATP. The phosphate leaving group acts as the base to deprotonate the water molecule.
Step 1. 
References: Structure of the ArsA ATPase: the catalytic subunit of a heavy metal resistance pump (PMID:10970874); Role of conserved aspartates in the ArsA ATPase. (PMID:18553931)
